MNXR134565: reaction in the MetaNetX namespace

Reaction: (3R,5R)-clavulanate-9-aldehyde = clavulanate
Not balanced or not checked.
Compounds:
- (3R,5R)-clavulanate-9-aldehyde (MNXM3239; chebi:78625), C8H6NO5, charge -1, SMILES O=C/C=C1\O[C@@H]2CC(=O)N2[C@H]1C(=O)[O-]
- clavulanate (MNXM5682; chebi:487869), C8H8NO5, charge -1, SMILES O=C([O-])[C@H]1/C(=C/CO)O[C@@H]2CC(=O)N21

The same reaction in each source database:
- ModelSEED rxn03768: 2 H+ + Clavulanate-9-aldehyde = Clavulanate
